Equation: a di-trans,poly-cis-dolichyl phosphate + UDP-N-acetyl-alpha-D-glucosamine = an N-acetyl-alpha-D-glucosaminyl-diphospho-di-trans,poly-cis-dolichol + UMP
Participants:
- a di-trans,poly-cis-dolichyl phosphate: POLYMER:19498; formula C20H35O4P(C5H8)n-1, charge (-2)(0)n-1; polymer of CHEBI:57683
- UDP-N-acetyl-alpha-D-glucosamine [UDP-N-acetyl-α-D-glucosamine(2−)]: CHEBI:57705; formula C17H25N3O17P2, charge -2; SMILES CC(=O)N[C@H]1[C@@H](OP(=O)([O-])OP(=O)([O-])OC[C@H]2O[C@@H](n3ccc(=O)[nH]c3=O)[C@H](O)[C@@H]2O)O[C@H](CO)[C@@H](O)[C@@H]1O
- an N-acetyl-alpha-D-glucosaminyl-diphospho-di-trans,poly-cis-dolichol: POLYMER:19507; formula C28H49NO12P2(C5H8)n-1, charge (-2)(0)n-1; polymer of CHEBI:58427
- UMP [uridine 5'-monophosphate(2−)]: CHEBI:57865; formula C9H11N2O9P, charge -2; SMILES O=c1ccn([C@@H]2O[C@H](COP(=O)([O-])[O-])[C@@H](O)[C@H]2O)c(=O)[nH]1
Status: approved, chemically balanced.

Enzymes curated in Swiss-Prot (11 proteins, 11 organisms):
- Bos taurus (Bovine): DPAGT1 (Q5EA65; physiological direction left-to-right; experimental; PMID:2846531)
- Cricetulus griseus (Chinese hamster) (Cricetulus barabensis griseus): DPAGT1 (P24140; physiological direction left-to-right; experimental; PMID:1700792, PMID:7772861)
- Cricetulus longicaudatus (Long-tailed dwarf hamster): DPAGT1 (P23338; physiological direction left-to-right; experimental; PMID:2167312)
- Homo sapiens (Human): DPAGT1 (Q9H3H5; physiological direction left-to-right; experimental; PMID:29459785, PMID:30388443, PMID:9451016)
- Saccharomyces cerevisiae (strain ATCC 204508 / S288c) (Baker's yeast): ALG7 (P07286; physiological direction left-to-right; experimental; PMID:6096695)
- Schizosaccharomyces pombe (strain 972 / ATCC 24843) (Fission yeast): gpt2 (P42881; physiological direction left-to-right; experimental; PMID:7893167)
- Dictyostelium discoideum (Social amoeba): alg7 (P0CD61; physiological direction left-to-right; by similarity)
- Leishmania amazonensis: NAGT (P42864; physiological direction left-to-right; by similarity)
- Mus musculus (Mouse): Dpagt1 (P42867; physiological direction left-to-right; by similarity)
- Saccharolobus solfataricus (strain ATCC 35092 / DSM 1617 / JCM 11322 / P2) (Sulfolobus solfataricus): gnpTA (P96000)
- Sulfolobus acidocaldarius (strain ATCC 33909 / DSM 639 / JCM 8929 / NBRC 15157 / NCIMB 11770): gnpTA (P39465)

Literature: PMID:6447695, PMID:6215245

Enzyme classification: EC 2.7.8.15, UDP-N-acetylglucosamine--dolichyl-phosphate N-acetylglucosaminephosphotransferase
Gene Ontology function: GO:0003975 UDP-N-acetylglucosamine-dolichyl-phosphate N-acetylglucosaminephosphotransferase activity
Cross-references: MetaCyc 2.7.8.15-RXN; KEGG R01007
Rhea entry RHEA:13289.
